Organism: Gallus gallus
Source: miRTarBase
Content: experimentally tested microRNA to target interactions; genes are those of the organism named

Repressed targets with strong evidence (1):
- MDM2 (MDM2 proto-oncogene): Flow, Microarray, qRT-PCR, Western blot; PMID 20576614

Tested and not found to be a functional target (2):
- FN1 (fibronectin 1): Western blot; PMID 20576614
- SOX9 (SRY-box 9): Western blot; PMID 20576614

microRNA: gga-miR-221-3p
